methylene bromide
Homo sapiens, Comparative Toxicogenomics Database, MeSH C027947

Interactions in context:
- GSTT1 protein affects the metabolism of and results in increased activity of methylene bromide (PMID 8565128)
- GSTT1 protein affects the metabolism of methylene bromide (PMID 14727918)
